Acetyl-CoA biosynthesis in Campylobacter jejuni subsp. doylei (strain ATCC BAA-1458 / RM4099 / 269.97)

Class: Metabolic intermediate biosynthesis

Sub-pathway: acetyl-CoA from acetate
Step 1 of 2: Acetate kinase, gene ackA (JJD26997_1318), UniProt A7H4D5, EC 2.7.2.1
  acetate + ATP = acetyl phosphate + ADP [RHEA:11352]
  Cofactors: Mg(2+), Mn(2+)
  Location: Cytoplasm
  Function: Catalyzes the formation of acetyl phosphate from acetate and ATP. Can also catalyze the reverse reaction.
  Evidence for the pathway: by sequence model
